ATP6V1E2: pathway-derived functional interactions
Reactome functional interaction network. Organism: Homo sapiens.

ATP6V1E2 is acted on by [activation] CASTOR1, CASTOR2, FLCN, FNIP1, FNIP2, SAMTOR, SESN1, SESN2.
ATP6V1E2 is functionally linked, without direction, to [activation, inhibition] DEPDC5, ITFG2, KICS2, KPTN, MIOS, NPRL2, NPRL3, SEC13, SEH1L, SZT2, WDR24, WDR59.
ATP6V1E2 is functionally linked, without direction, to [same complex, shared input] ATP6AP1, MLST8, MTOR, RHEB, RPTOR, SLC38A9.
ATP6V1E2 is functionally linked, without direction, to [same complex] ATP6V0A1, ATP6V0A2, ATP6V0A4, ATP6V0B, ATP6V0C, ATP6V0D1, ATP6V0D2, ATP6V0E1, ATP6V0E2, ATP6V1A, ATP6V1B1, ATP6V1B2, ATP6V1C1, ATP6V1C2, ATP6V1D, ATP6V1F, ATP6V1G1, ATP6V1G2, ATP6V1G3, ATP6V1H, LAMTOR1, LAMTOR2, LAMTOR3, LAMTOR4, LAMTOR5, RRAGA, RRAGB, RRAGC, RRAGD, TCIRG1.
ATP6V1E2 is inhibited by (-) [inhibition] SH3BP4.